ModelSEED biochemistry: EC 3.13.1

11 reactions.

rxn40629 | unnamed reaction | DHB-cysteinyl-Cysteinyl-Carrier-Proteins <=> H2O + DHB-thiazolinyl-PCP | EC 3.13.1.-; MetaCyc RXN-19496
rxn40821 | unnamed reaction | H2O + Thiouracil <=> H+ + Uracil + H2S | EC 3.13.1.M4; MetaCyc RXN-19526
rxn04027 | UDP-6-sulfo-6-deoxyglucose sulfohydrolase | H2O + UDP-6-sulfoquinovose => UDP-glucose + Sulfite | EC 3.13.1.1; KEGG R05775; MetaCyc RXN-1223; Rhea 13197, 13198, 13199, 13200; also called UDP-sulfoquinovose synthase; UDPsulfoquinovose synthase; sulfite:UDP-glucose sulfotransferase
rxn22637 | UDPsulfoquinovose synthase | H2O + UDP-6-sulfoquinovose => UDP-glucose + Sulfite | EC 3.13.1.1; KEGG R05775; MetaCyc RXN-1223; Rhea 13197, 13198, 13199, 13200; also called UDP-6-sulfo-6-deoxyglucose sulfohydrolase; UDP-sulfoquinovose synthase; sulfite:UDP-glucose sulfotransferase; obsolete duplicate of rxn04027, rxn30780
rxn30780 | RXN-1223 | H2O + UDP-6-sulfoquinovose => UDP-glucose + Sulfite | EC 3.13.1.1; KEGG R05775; MetaCyc RXN-1223; Rhea 13197, 13198, 13199, 13200; also called UDP-6-sulfo-6-deoxyglucose sulfohydrolase; UDP-sulfoquinovose synthase; UDPsulfoquinovose synthase; sulfite:UDP-glucose sulfotransferase; obsolete duplicate of rxn04027, rxn22637
rxn05060 | 2'-hydroxybiphenyl-2-sulfinate sulfohydrolase | H2O + 2'-Hydroxybiphenyl-2-sulfinate => Sulfite + 2-Biphenylol | EC 3.13.1.3; KEGG R07311; MetaCyc RXN-624; Rhea 12945, 12946, 12947, 12948; also called 2'-hydroxybiphenyl-2-sulfinate desulfinase; 2-(2'-hydroxyphenyl)benzenesulfinate desulfinase; 2-(2-hydroxyphenyl) benzenesulfinate sulfohydrolase; 2-(2-hydroxyphenyl) benzenesulfinate:H2O hydrolase
rxn44108 | unnamed reaction | H2O + 3-sulfinopropanoyl-CoA => Sulfite + Propionyl-CoA | EC 3.13.1.4; MetaCyc RXN-15362; Rhea 41624, 41625, 41626, 41627
rxn40309 | carbon-disulfide hydrogen-sulfide-lyase (decarboxylating) | 2 H2O + Carbon disulfide => CO2 + 2 H+ + 2 H2S | EC 3.13.1.5; KEGG R10538; MetaCyc RXN-14638; Rhea 38143, 38144, 38145, 38146
rxn48087 | unnamed reaction | H2O + [CysO sulfur-carrier protein]-Gly-NH-CH2-C(O)-S-L-cysteine <=> H+ + L-Cysteine + Thi-S | EC 3.13.1.6; MetaCyc RXN-14567
rxn23755 | RXN-1901.c | H2O + Carbonyl sulfide => CO2 + H+ + H2S | EC 3.13.1.7; KEGG R10535; MetaCyc RXN-1901; Rhea 38151, 38152, 38153, 38154; also called carbonyl-sulfide hydrogen-sulfide-lyase (decarboxylating)
rxn44344 | unnamed reaction | H2O + S-Adenosyl-L-methionine <=> L-Methionine + H+ + Adenosine | EC 3.13.1.8; MetaCyc RXN-19155; Rhea 56140, 56141, 56142, 56143, 67240, 67241